Reaction catalysed:
- S-adenosyl 3-(methylsulfanyl)propylamine + agmatine = N(1)-(3-aminopropyl)agmatine + S-methyl-5'-thioadenosine + H(+)
Rhea reactions: S-adenosyl 3-(methylsulfanyl)propylamine + agmatine = N(1)-(3-aminopropyl)agmatine + S-methyl-5'-thioadenosine + H(+) (RHEA:36487)
Pathways recorded on its proteins:
- Amine and polyamine biosynthesis; spermidine biosynthesis; spermidine from putrescine (2)

Swiss-Prot proteins (3 in 3 organisms):
- Pyrococcus furiosus (strain ATCC 43587 / DSM 3638 / JCM 8422 / Vc1): speE (Q8U4G1)
- Thermococcus kodakarensis (strain ATCC BAA-918 / JCM 12380 / KOD1) (Pyrococcus kodakaraensis (strain KOD1)): speE (Q5JFG9)
- Thermus thermophilus (strain ATCC 27634 / DSM 579 / HB8): speE (Q5SK28)

This is EC 2.5.1.104, N(1)-aminopropylagmatine synthase.
Other names: ACAPT; agmatine/cadaverine aminopropyl transferase; agmatine aminopropyltransferase; triamine/agmatine aminopropyltransferase
Class: Transferases (EC 2.-.-.-) > Transferring alkyl or aryl groups, other than methyl groups (EC 2.5.-.-) > Transferring alkyl or aryl groups, other than methyl groups (EC 2.5.1.-)
Comments:
- The enzyme is involved in the biosynthesis of spermidine from agmatine in some archaea and bacteria.
- The enzyme from the Gram-negative bacterium Thermus thermophilus accepts agmatine, spermidine and norspermidine with similar catalytic efficiency.
- The enzymes from the archaea Pyrococcus furiosus and Thermococcus kodakarensis prefer agmatine, but can utilize cadaverine, putrescine and propane-1,3-diamine with much lower catalytic efficiency. cf. EC 2.5.1.16 and EC 2.5.1.23.
